Organism: Homo sapiens
Source: CellChatDB v2

Ligand -> receptor pairs (+ joins subunits):
- PECAM1 -> PECAM1 (cell-cell contact; KEGG: hsa04514)
- PECAM1 -> CD177 (cell-cell contact; PMID 17580308)

Ligand-side genes: PECAM1 (Platelet endothelial cell adhesion molecule)
Receptor genes: CD177 (CD177 antigen); PECAM1 (Platelet endothelial cell adhesion molecule)

Signalling family: PECAM1 signalling